Pathway figure: Cell division regulated by the auxin signaling pathway
Paper: Study on the Interactions of Cyclins with CDKs Involved in Auxin Signal during Leaf Development by WGCNA in Populus alba. Jinghui Liang, et al. Int J Mol Sci. 2023 Sep;24(17). PMC10487486, F8
Possible Homo sapiens genes, matched automatically to the figure's text: DYNLL1, AOC1, SHBG, CDKN2A, CDKL1, CDKL2, CDKL3, CDKL4, CDKL5, CDK3, CDK4, CDK5, CDK6, CDK7, CDK8, CDK9, CDK10, CDK11A, CDK11B, CDK12, CDK13, CDK14, CDK15, CDK16, CDK17, CDK18, CDK19, CDK20, CDK1, CDK2, E2F1, E2F2, E2F3, E2F4, E2F5, E2F6, E2F7, E2F8, GNAS, GNAL, WARS1

Caption: Cell division regulated by the auxin signaling pathway. Log2 (TPM+1) were used for heatmap. ABP and TIR utilized the unique heatmap scale. “Ub” was ubiquitinated protein and “P” was phosphorylation
